Pathway figure: Metabolic Reprogramming in Bladder Cancer
Paper: Metabolic Reprogramming in Urological Tumors: New Perspectives from Tumor Metabolic Phenotypes to Therapeutic Targets. Zhuohang Li, et al. Int J Biol Sci. 2025;21(15). PMC12631189, F1

Caption: Metabolic Reprogramming in Bladder Cancer. Glycolysis converts glucose into lactic acid. Pyruvate enters the TCA cycle to produce energy in the mitochondria to support cell survival and to produce ROS. Amino acid metabolism, which provides relevant intermediates for cell function, regulates lipid metabolism via the mTOR signaling pathway
